OptFlux repository model iYali4: One carbon pool by folate
Organism: Yarrowia lipolytica CLIB122
14 reactions and 10 genes.

1. 5-formethyltetrahydrofolate cyclo-ligase (84), EC 6.3.3.2
   ATP_C10H16N5O13P3 + 5-formyltetrahydrofolic acid_C20H21N7O7 => phosphate_H3O4P + ADP_C10H15N5O10P2 + 5,10-methenyl-THF_C20H20N7O6  (cytoplasm)
   Genes: YALI0D01309g

2. methenyltetrahydrofolate cyclohydrolase (725), EC 3.5.4.9
   H2O_H2O + 5,10-methenyl-THF_C20H20N7O6 <=> H+_p+1 + 10-formyl-THF_C20H21N7O7  (cytoplasm)
   Genes: YALI0E01056g or YALI0F30745g

3. 5,10-methylenetetrahydrofolate reductase (NADPH) (80), EC 1.5.1.20
   2 H+_p+1 + NADPH_C21H30N7O17P3 + 5,10-methylenetetrahydrofolate_C20H23N7O6 => NADP(+)_C21H28N7O17P3 + 5-methyltetrahydrofolate_C20H25N7O6  (cytoplasm)
   Genes: YALI0B14465g or YALI0B00572g

4. methylenetetrahydrofolate dehydrogenase (NADP) (732), EC 1.5.1.5
   NADP(+)_C21H28N7O17P3 + 5,10-methylenetetrahydrofolate_C20H23N7O6 <=> NADPH_C21H30N7O17P3 + 5,10-methenyl-THF_C20H20N7O6  (cytoplasm)
   Genes: YALI0E01056g or YALI0F30745g

5. empty (iYL0459), EC 2.1.2.2
   H2O_H2O + 5,10-methenyl-THF_C20H20N7O6 + 5-phospho-ribosyl-glycineamide_C7H14N2O8P => 2 H+_p+1 + 5'-phosphoribosyl-N-formylglycineamide_C8H13N2O9P + THF_C19H23N7O6  (cytoplasm)
   Genes: YALI0D03069g

6. dihydrofolate:NADP+ oxidoreductase (R02236), EC 1.5.1.3
   NADP(+)_C21H28N7O17P3 + dihydrofolic acid_C19H19N7O6 <=> H+_p+1 + NADPH_C21H30N7O17P3 + THF_C19H23N7O6  (cytoplasm)
   Genes: YALI0C12771g Closed in the default model.

7. formate-tetrahydrofolate ligase (446), EC 6.3.4.3
   formate_CH2O2 + ATP_C10H16N5O13P3 + THF_C19H23N7O6 => phosphate_H3O4P + ADP_C10H15N5O10P2 + 10-formyl-THF_C20H21N7O7  (cytoplasm)
   Genes: YALI0E01056g or YALI0F30745g

8. methylenetetrahydrofolate dehydrogenase (NAD) (731), EC 1.5.1.15
   NAD_C21H27N7O14P2 + 5,10-methylenetetrahydrofolate_C20H23N7O6 => H+_p+1 + NADH_C21H29N7O14P2 + 5,10-methenyl-THF_C20H20N7O6  (cytoplasm)
   Genes: YALI0B12078g

9. methylenetetrahydrofolate dehydrogenase (NADP) (733), EC 1.5.1.5
   5,10-methylenetetrahydrofolate_C20H23N7O6 + NADP(+)_C21H28N7O17P3 <=> NADPH_C21H30N7O17P3 + 5,10-methenyl-THF_C20H20N7O6  (mitochondrion)
   Genes: YALI0E01056g or YALI0F30745g

10. dihydrofolate:NADP+ oxidoreductase (R02236_1), EC 1.5.1.3
   NADP(+)_C21H28N7O17P3 + dihydrofolic acid_C19H19N7O6 <=> H+_p+1 + THF_C19H23N7O6 + NADPH_C21H30N7O17P3  (mitochondrion)
   Genes: YALI0C12771g Closed in the default model.

11. formate-tetrahydrofolate ligase (447), EC 6.3.4.3
   ATP_C10H16N5O13P3 + THF_C19H23N7O6 + formate_CH2O2 => phosphate_H3O4P + ADP_C10H15N5O10P2 + 10-formyl-THF_C20H21N7O7  (mitochondrion)
   Genes: YALI0E01056g or YALI0F30745g

12. methenyltetrahydrifikate cyclohydrolase (724), EC 3.5.4.9
   H2O_H2O + 5,10-methenyl-THF_C20H20N7O6 <=> H+_p+1 + 10-formyl-THF_C20H21N7O7  (mitochondrion)
   Genes: YALI0E01056g or YALI0F30745g

13. methionyl-tRNA formyltransferase (728), EC 2.1.2.9
   10-formyl-THF_C20H21N7O7 + Met-tRNA(Met)_C20H30N6O11PSR(C5H8O6PR)n => H+_p+1 + THF_C19H23N7O6 + fMet-tRNA(fMet)  (mitochondrion)
   Genes: YALI0F06820g

14. tetrahydrofolate aminomethyltransferase (1030), EC 2.1.2.10
   H2O_H2O + 5,10-methenyl-THF_C20H20N7O6 => H+_p+1 + 5-formyltetrahydrofolic acid_C20H21N7O7  (mitochondrion)
   Genes: YALI0F02849g